Pathway figure: Integrated model of peppermint's metabolic response to increasing salt stress
Paper: Salt Stress Re‐Routes Terpenoid and Flavonoid Metabolism in Peppermint (Mentha × Piperita L.). Francesco Caldo, et al. Physiol Plant. 2025 Dec 18;177(6). PMC12715299, F8

Caption: Integrated model of peppermint's metabolic response to increasing salt stress. Coordinated physiological and metabolic changes are observed in peppermint under salt stress. Increasing NaCl concentrations lead to impaired photosynthesis, which in turn causes a limitation of precursor molecules (e.g., triose phosphates). This limitation drives a metabolic reallocation. In the terpenoid pathway, genes encoding upstream enzymes are upregulated while the final steps leading to menthol are downregulated, creating a strategic bottleneck and redirecting metabolic flux toward menthofuran. Concurrently, the plant's flavonoid defence shifts from general, high‐volume phenolic production to a targeted increase in specific flavonoid conjugates, which serve as specialized antioxidants and photoprotectants. This integrated response demonstrates the plant's strategic management of compromised resources for survival
